Narrative Review of the Renin-Angiotensin-Aldosterone System in the Placenta and Placental Bed of HIV Infected Women of African Ancestry with Preeclampsia
A Narrative Review of the Renin-Angiotensin-Aldosterone System in the Placenta and Placental Bed of HIV Infected Women of African Ancestry with Preeclampsia. Shoohana Singh, et al. Curr Hypertens Rep. 2021;23(8):39. PMC8377458, F2

Diagram illustrating the cellular signaling pathway AT2R and pathophysiology of overexpression of this receptor (adapted from Hatip-Al-Khatib, I, et al.) []). ANP, atrial natriuretic peptide; COX2, cyclooxygenase 2; MAPK, mitogen-activated protein kinase; Mrg-D, Mas-related G-protein coupled receptor membrane D; PTP, protein phosphatase; + and – stand for stimulation and inhibition, respectively

Candidate Homo sapiens genes, from OCR of the figure and alias matching: KCNQ3, KCNQ2, MT-CO2
